Possible Homo sapiens genes, matched automatically to the figure's text: CHRNA4, DUSP1, NTRK2, CCL2, SYN1, NR4A2, CCL5, EMP1, IFNG, ACE2, SYN2, TP53, TUBB3, RET, CHRNA6, CHL1, CD74, RBP4, AKT1, CCK, AGT, TNF, STAT1, IRF7, RSAD2, ABL1, PTGS2, ISG15, MX1, IL6, PLSCR1, HLA-DRA, IL1B, ID1, AIP, SNCA, TREM1

Caption: Influence of COVID-19 on SNCA expression and PD. (a) Network connectivity pathway map of the downstream effects of simulated SARS-CoV-2 infection on predicted activity of SNCA and PD. COVID-19-mediated downregulation of IFNG leads to the downregulation of ACE2. The downregulation of ACE2 affects the 34 intermediary molecules (14 predicted inhibited molecules (CCL2, CCL5, CHL1, CHRNA4, CHRNA6, DUSP1, EMP1, NR4A2, NTRK2, RET, SYN1, SYN2, TP53, and TUBB3) and 20 predicted activated molecules (ABL1, AGT, AKT1, Alp, CCK, CD74, HLA-DRA, HLA-DRB5, IL6, IL1B, IRF7, ISG15, MX1, PLAC8, PLSCR1, PTGS2, RBP4, RSAD2, STAT1, and TNF)) associated with COVID-19 and SNCA. The downregulation of ACE2 leads to an overall predicted activation of SNCA and subsequent predicted activation of PD pathogenesis. (b) Core Analysis of the top 10 enriched canonical pathways involved in the network connectivity pathway map of the downstream effects of simulated SARS-CoV-2 infection on predicted activity of SNCA and PD Core Analysis revealed the top two most-significant signaling pathways involved in the modulation of COVID-19 on SNCA to be the NISP (p-value of 1.26 × 10−17) and the role of hypercytokinemia/hyperchemokinemia, also known as “cytokine storms” (p-value of 1.99 × 10−13) as shown in the red squares
Paper: Meta-Analysis of the Mechanisms Underlying COVID-19 Modulation of Parkinson’s Disease. Jonathan Zhang, et al. Int J Mol Sci. 2023 Sep;24(17). PMC10487929, F6
Pathway figure: Influence of COVID-19 on SNCA expression and PD
